TRPT1: innate immunity interactions
Curated in InnateDB. Organism: Homo sapiens.

- APP physically associates with TRPT1 (physical association). protein array, PMID 21832049